HSH49 (SGD:S000005846)
Organism: Saccharomyces cerevisiae S288C
Type: Gene Ontology causal activity model

Annotated activities:
- HSH49 has RNA binding [PMID 9436903]
- HSH49 acts in mRNA splicing, via spliceosome [PMID 9436903]
Other statements:
- HSH49 (part of U2 snRNP) [PMID 15565172]
- HSH49 (part of U2-type prespliceosome) [PMID 16618970]